RHEA:14229: methylenetetrahydrofolate reductase (ferredoxin)

Enzyme classification: EC 1.5.7.1, methylenetetrahydrofolate reductase (ferredoxin)
Equation: (6S)-5-methyl-5,6,7,8-tetrahydrofolate + 2 oxidized [2Fe-2S]-[ferredoxin] = (6R)-5,10-methylene-5,6,7,8-tetrahydrofolate + 2 reduced [2Fe-2S]-[ferredoxin] + 2 H(+)
Participants:
- (6S)-5-methyl-5,6,7,8-tetrahydrofolate [(6S)-5-methyltetrahydrofolate(2−)]: CHEBI:18608; formula C20H23N7O6, charge -2; SMILES CN1c2c(nc(N)[nH]c2=O)NC[C@@H]1CNc1ccc(C(=O)N[C@@H](CCC(=O)[O-])C(=O)[O-])cc1
- 2 x oxidized [2Fe-2S]-[ferredoxin]: GENERIC:10000; reactive part [2Fe-2S](2+) (CHEBI:33737)
- (6R)-5,10-methylene-5,6,7,8-tetrahydrofolate [(6R)-5,10-methylenetetrahydrofolate(2−)]: CHEBI:15636; formula C20H21N7O6, charge -2; SMILES Nc1nc2c(c(=O)[nH]1)N1CN(c3ccc(C(=O)N[C@@H](CCC(=O)[O-])C(=O)[O-])cc3)C[C@H]1CN2
- 2 x reduced [2Fe-2S]-[ferredoxin]: GENERIC:10001; reactive part [2Fe-2S](1+) (CHEBI:33738)
- 2 x H(+) [hydron]: CHEBI:15378; formula H, charge 1; SMILES [H+]
Reaction SMILES (left to right): CN1C2=C(N=C(N)NC2=O)NC[C@@H]1CNC1=CC=C(C(=O)N[C@@H](CCC(=O)[O-])C(=O)[O-])C=C1.S1[Fe+]S[Fe+]1.S1[Fe+]S[Fe+]1>>[H][C@]12CNC3=C(C(=O)NC(N)=N3)N1CN(C1=CC=C(C(=O)N[C@@H](CCC(=O)[O-])C(=O)[O-])C=C1)C2.S1[Fe]S[Fe+]1.S1[Fe]S[Fe+]1.[H+].[H+]
Status: approved, chemically balanced.
Gene Ontology function: GO:0033738 methylenetetrahydrofolate reductase (ferredoxin) activity
Cross-references: MetaCyc RXN-5061; KEGG R01217

Literature: PMID:6381490
